Pathway figure: F igure  3.—
Paper: Mutations That Rescue the Paralysis of Caenorhabditis elegans ric-8 (Synembryn) Mutants Activate the Gαs Pathway and Define a Third Major Branch of the Synaptic Signaling Network. Michael A. Schade, et al. Genetics. 2005 Feb;169(2):631-649. PMC1449092, F3
Candidate Caenorhabditis elegans genes, from OCR of the figure and alias matching: kin-2, kin-1, gsa-1, acy-1

Caption: Pathway model of the C. elegans Gαspathway. Shown are the C. elegans orthologs of the canonical Gαspathway that are relevant to this study, arranged as originally defined by vertebrate biochemical studies, which is consistent with this study and previous C. elegans genetic studies (; ). According to the model, GSA-1 (Gαs)'s action is mediated, in whole or part, by its major effector molecule ACY-1. ACY-1 produces the small signaling molecule cAMP. The binding of cAMP to KIN-2 (a PKA regulatory subunit) leads to its dissociation from the inactive holoenzyme and the release of active KIN-1 (a PKA catalytic subunit). Other potential effectors of cAMP are not shown. cAMP action is terminated by one or more cAMP phosphodiesterases (not identified). Activating green proteins or reducing the function of red proteins suppresses ric-8(md303). For each component, the number of alleles that this study identified is indicated, along with allele type (dominant or recessive).
